Organism: Homo sapiens
Location: Sarcoplasmic reticulum lumen
General function: Involved in calcium ion binding
Specific function: Calsequestrin is a high-capacity, moderate affinity, calcium-binding protein and thus acts as an internal calcium store in muscle. The release of calcium bound to calsequestrin through a calcium release channel triggers muscle contraction. Binds 40 to 50 moles of calcium
Domains: Calsequestrin (PF01216)

## Associated metabolites
Calcium

## Gene Ontology
Function: cation binding; calcium ion binding; ion binding; metal ion binding; binding

## References
PMID 15489334, PMID 16710414, PMID 17881003, PMID 11704930, PMID 14571276, PMID 15485681, PMID 16908766, PMID 18399795

Protein: Calsequestrin-2 (gene CASQ2, UniProt O14958, HMDBP07556, locus 1p13.3-p11); also called Calsequestrin, cardiac muscle isoform